Curated chemical-gene interactions, Comparative Toxicogenomics Database
Organism: Homo sapiens

Effects on cell and tissue processes:
- [sodium arsenite affects benzene metabolic process] which results in increased abundance of the compound, in Hep G2 Cells (PMID 38734222)
- the compound results in decreased regulation of blood pressure, in Cardiovascular System (PMID 10451039)

Compound: eprosartan (MeSH C068373)
